Hira: innate immunity interactions
Curated in InnateDB. Organism: Mus musculus.

Complex of 291 interactors (physical association; G3bp1 rna, Mug1 rna, Sepsecs rna, Kif24 rna, Rtn3 rna, Tmem210 rna, Bpifb5 rna, Bcas1 rna, Mamld1 rna, 4933411K16Rik rna, Mfge8 rna, Tead3 rna, Cope rna, P4htm rna, Dnttip1 rna, Rab11fip2 rna, Dnajc10 rna, Src rna, Fbxo28 rna, Fstl4 rna, Mrpl15 rna, Zc3h10 rna, Mob3b rna, Mt4 rna, Bdkrb1 rna, Hmox1 rna, 6030452D12Rik rna, Ubr3 rna, Ikbke rna, Ctnna1 rna, Dcaf7 rna, Kndc1 rna, Camk1g rna, Dcaf5 rna, Hira rna, Ranbp2 rna, Kpnb1 rna, Mink1 rna, BC025446 rna, 1700019G17Rik rna, Ddx17 rna, Taar9 rna, Pgf rna, Mapk8ip2 rna, Rps2 rna, Slc25a4 rna, Chid1 rna, Slc25a1 rna, Pycrl rna, Tmprss3 rna, Gm6460 rna, Draxin rna, Tnxb rna, Fus rna, Rangap1 rna, Stk17b rna, Gtpbp6 rna, Fgfr4 rna, Miox rna, 2310061C15Rik rna, Tnrc6c rna, Nlrc5 rna, Epn1 rna, Dlst rna, Neu1 rna, Asb13 rna, Rere rna, Luc7l2 rna, Srsf1 rna, Ccnc rna, Ebf4 rna, Chd4 rna, Mknk2 rna, Hadh rna, Scarf2 rna, 2310036O22Rik rna, Acsf2 rna, Cxcr4 rna, Ddi2 rna, Mtch2 rna, Zfp692 rna, Ifngr2 rna, March6 rna, Rundc3a rna, Snhg3 rna, Kpna2 rna, Sox15 rna, BC005537 rna, Hdac10 rna, Pcsk7 rna, Npm3 rna, Pfkl rna, Gabarap rna, Serpina10 rna, Ddx51 rna, Sdk2 rna, Csnk1g2 rna, Pi4ka rna, Rnf115 rna, Sumo3 rna, Gnpat rna, Masp2 rna, Tbrg4 rna, Vamp2 rna, Sdf2l1 rna, Alg9 rna, Cth rna, Parvg rna, Tssk5 rna, Sh3rf1 rna, Zranb2 rna, Sec24c rna, Recql5 rna, Psmd6 rna, Parl rna, Rsl24d1 rna, Rnf5 rna, Mdn1 rna, Rab4b rna, Rexo1 rna, Thumpd3 rna, Atp13a2 rna, Pou2af1 rna, Timm23 rna, Chd3 rna, Tmbim6 rna, Ifrd2 rna, Srsf5 rna, Gnas rna, Smg5 rna, Hnrnpab rna, Mal rna, Pex19 rna, Srpr rna, Rnf4 rna, Olfr1163 rna, Traf2 rna, Bap1 rna, Aspa rna, Shisa5 rna, Acaca rna, Ddx50 rna, Olfr684 rna, Rbx1 rna, Coq6 rna, Dtnb rna, Eif4g1 rna, Morc2a rna, Opn5 rna, Anapc2 rna, Lrrc33 rna, Rabggtb rna, Pdia6 rna, Tcf3 rna, Glt8d1 rna, Wdr61 rna, Inhbb rna, Adnp2 rna, Ilf3 rna, Ubp1 rna, Ranbp3 rna, R3hdm1 rna, Mcm7 rna, Xrn2 rna, Hiat1 rna, Mcm4 rna, Pa2g4 rna, P2rx4 rna, Dand5 rna, Slc29a1 rna, Elovl1 rna, Ccna2 rna, Rbm38 rna, Dtymk rna, Appbp2 rna, ORF61 rna, Mef2d rna, Mkrn1 rna, Tkt rna, Ddx49 rna, Dgkz rna, Amy1 rna, Nat10 rna, Ankzf1 rna, Cabin1 rna, Ptp4a2 rna, Lactb2 rna, Pml rna, Imp3 rna, Polr2d rna, Bst2 rna, Emd rna, 2010204K13Rik rna, D4Wsu53e rna, Lrrc71 rna, Rcl1 rna, Arhgap23 rna, Ahcy rna, Bhlhe40 rna, Cyb5r1 rna, Bag3 rna, Ivns1abp rna, Lphn1 rna, Ak2 rna, Spcs3 rna, Tug1 rna, Nedd8 rna, B4galt1 rna, Pitpnm2 rna, 2410001C21Rik rna, Actc1 rna, Rasal1 rna, Rnf123 rna, TDPOZ1 rna, 1300001I01Rik rna, Xrcc6bp1 rna, Rer1 rna, Cyb5b rna, Pcnp rna, Stmn1 rna, Nup62 rna, Gna11 rna, Ncapd2 rna, Dpp7 rna, Vipas39 rna, Arfgap1 rna, Cd72 rna, Mll2 rna, Klhdc2 rna, Mll3 rna, Rmnd1 rna, 2810008D09Rik rna, Wdr77 rna, Slc35c2 rna, Tlk2 rna, Pdcd6 rna, Irf3 rna, Rgl2 rna, Rrnad1 rna, Clk1 rna, BC005624 rna, Zcchc17 rna, Fermt3 rna, Dync1li1 rna, Ing4 rna, Ace rna, Mettl22 rna, Tef rna, Dnaja3 rna, Pafah1b3 rna, Pdcd11 rna, Atp2a1 rna, Sall1 rna, Ctsa rna, Atg4d rna, Rbm6 rna, Slc25a12 rna, Psmb7 rna, Dctn2 rna, Ino80 rna, Chtop rna, Fbxl3 rna, Bmi1 rna, Csnk1d rna, Arl1 rna, Clcn4-2 rna, Tuba3a rna, Oxct1 rna, Trim25 rna, Tbc1d23 rna, Pnp rna, Mbtd1 rna, Trim11 rna, Akt3 rna, Kif1c rna, Prpsap1 rna, Smap2 rna, Larp1 rna, Olfr456 rna, Supt4h1 rna, Spata2 rna, Uhrf1bp1l rna, Sae1 rna). rna immunoprecipitation, B cell, spleen, PMID 23553835